Organism: Pseudomonas aeruginosa PAO1
Location: Cytoplasmic
Specific function: DNA binding

## Gene Ontology
Function: DNA binding

Protein: hypothetical protein (PA3055)